Organism: Rattus norvegicus
Source: CORUM
Cell line: retinal Mueller cells
Purification: coimmunoprecipitation; cross-linking studies
Reference: PMID 16206160

Subunits (2):
- Kcnj10 (potassium inwardly-rectifying channel, subfamily J, member 10): ATP-sensitive inward rectifier potassium channel 10
- Snta1 (syntrophin, alpha 1): Snta1 protein

Complex: Kir4.1-alpha-1-syntrophin complex
The authors describe that interactions between the DGC, Kir4.1, and AQP4 may influence the efficiency of the glial (K+)o buffering function.
Functions: cation transmembrane transporter activity; cation transport; ion channel activity; plasma membrane
